Immunoglobulin superfamily, Turtle
Organism: Homo sapiens
Source: UniProt family, family

Members (2):
1. IGSF9, IGSF9B